USP16
Organism: Homo sapiens
Identifier: Q9Y5T5
Protein name: Ubiquitin carboxyl-terminal hydrolase 16

Regulation collected from pathway and interaction resources:
1. CDK1 (Cyclin-dependent kinase 1) activates USP16 [BioGRID, HINT, HPRD, PhosphoPoint, PhosphoSite, REACH, RLIMS-P, SIGNOR, SPIKE, iPTMnet, phosphoELM; PMID 10077596, 24013421, 26323689, 28380042, 16189514]
2. TTK (Dual specificity protein kinase TTK) inhibits USP16 [PhosphoSite, REACH, RLIMS-P, SIGNOR; PMID 24013421, 28380042]
3. PLK1 (Serine/threonine-protein kinase PLK1) activates USP16 [PhosphoSite, RLIMS-P, SIGNOR, iPTMnet; PMID 26323689]
4. Phosphorylation at Ser330 by PLK1 [PhosphoSite, SIGNOR; PMID 26323689]
5. Phosphorylation at Ser386 by PLK1 [PhosphoSite, SIGNOR; PMID 26323689]
6. Phosphorylation at Ser415 by TTK [PhosphoSite, RLIMS-P, SIGNOR; PMID 28380042]
7. Phosphorylation at Ser486 by PLK1 [PhosphoSite, RLIMS-P, SIGNOR; PMID 26323689]
8. Phosphorylation at Ser552 by CDK1 [HPRD, PhosphoSite, REACH, RLIMS-P, SIGNOR, phosphoELM; PMID 24013421, 28380042]; TTK [PhosphoSite, REACH; PMID 28380042]
9. Phosphorylation at Thr554 by TTK [PhosphoSite, SIGNOR; PMID 28380042]
10. Binding partners, no direction known: H2AC20 [BioGRID, HINT; PMID 17914355, 21245042]; H2AC4 [BioGRID, HINT; PMID 36197973, 24013421]; UBC [BioGRID, HINT; PMID 32110315, 15171253, 22195557, 28190767, 29576527, 34642328]

Intercellular roles and location: intracellular